MNXR124083: reaction in the MetaNetX namespace

Reaction: an [E2 ubiquitin-conjugating enzyme]-L-cysteine (MNXM147038) + an N6-ubiquitinyl-[calmodulin]-L-lysine22 (MNXM148925) + H(+) (MNXM1) = an [E2 ubiquitin-conjugating enzyme]-S-ubiquitinyl-L-cysteine (MNXM147042) + a [calmodulin]-L-lysine22 (MNXM148732)
Mass and charge balanced.
Compounds:
- an [E2 ubiquitin-conjugating enzyme]-L-cysteine (MNXM147038; metacycM:Ubiquitin-carrier-protein-E2-L-cysteine), C3H5NOS*2, charge 0, SMILES [*]N[C@@H](CS)C([*])=O
- an N6-ubiquitinyl-[calmodulin]-L-lysine22 (MNXM148925; metacycM:UBIQUITIN-CALMODULIN), C8H14N3O2*3, charge 0, SMILES [*]NCC(=O)NCCCC[C@H](N[*])C([*])=O
- H(+) (MNXM1; mnx:PROTON), H, charge 1, SMILES [H+]
- an [E2 ubiquitin-conjugating enzyme]-S-ubiquitinyl-L-cysteine (MNXM147042; metacycM:S-ubiquitinyl-UCP-E2-L-cysteine), C5H7N2O2S*3, charge 0, SMILES [*]NCC(=O)SC[C@H](N[*])C([*])=O
- a [calmodulin]-L-lysine22 (MNXM148732; metacycM:Calmodulin-N6-methyl-L-lysine-22), C6H13N2O*2, charge 1, SMILES [*]N[C@@H](CCCC[NH3+])C([*])=O
EC numbers: 2.3.2.n

The same reaction in each source database:
- MetaCyc UBIQUITIN--CALMODULIN-LIGASE-RXN: an [E2 ubiquitin-conjugating enzyme]-S-ubiquitinyl-L-cysteine + a [calmodulin]-L-lysine22 => an N6-ubiquitinyl-[calmodulin]-L-lysine22 + an [E2 ubiquitin-conjugating enzyme]-L-cysteine + H+
